LiaR regulon
Bacillus halodurans C-125, RegPrecise 3

Biological process: Cell wall-active antibiotics stress response
Effector: LiaS, sensor histidine kinase (bacitracin, nisin, ramoplanin, vancomycin)
Regulator family: OmpR
Regulator locus tag: BH1200
Regulog: LiaR - Bacillales
Regulator type: Transcription factor
Regulation mode: activator
Size: 6 genes in 1 operons
Method: comparative genomics reconstruction; positions are relative to the first gene's start codon

Regulated operons:
Operon liaI-liaH-liaG-liaF-liaS-liaR
  Site: CTCAGACTCAAGGCGGAG at -98 (score 5.3)
  liaI (BH1195): Predicted membrane protein LiaI
  liaH (BH1196): Protein LiaH, similar to phage shock protein A
  liaG (BH1197): Conserved membrane protein LiaG
  liaF (BH1198): Inhibitor of LiaR-dependent gene expression LiaF
  liaS (BH1199): Two-component sensor histidine kinase sensing cell wall stress
  liaR (BH1200): Two component transcriptional regulator, LuxR family
